Mercuric oxide
KEGG compound C18670

[Properties]
  Formula: HgO
  Exact mass: 217.9656
  Mol weight: 216.59

[Classification]
  Pesticides > Pesticides > Fungicides > Inorganic fungicides

[Cross-references]
  CAS: 21908-53-2
  PubChem: 124489344
  ChEBI: 81882
